Curated chemical-gene interactions, Comparative Toxicogenomics Database
Organism: organism not stated

The compound analog results in decreased activity of protein:
- PTGES (PMID 21323313)

Interactions in context:
- PTGES protein results in increased metabolism of the compound (PMID 20840853)
- PTGES2 protein results in increased metabolism of the compound (PMID 20840853)
- Aspirin affects the reaction [[PTGS1 protein results in increased metabolism of Arachidonic Acid] which results in increased chemical synthesis of the compound] (PMID 12545150)
- Aspirin inhibits the reaction [[PTGS1 protein SNP results in increased metabolism of Arachidonic Acid] which results in increased chemical synthesis of the compound] (PMID 12545150)
- [PTGS1 protein results in increased metabolism of Arachidonic Acid] which results in increased chemical synthesis of the compound (PMID 12545150)
- [PTGS1 protein SNP results in increased metabolism of Arachidonic Acid] which results in increased chemical synthesis of the compound (PMID 12545150)
- PTGS2 protein results in increased abundance of the compound (PMID 21857970)
- PTGS2 protein results in increased chemical synthesis of the compound (PMID 20840853)
- PTGS2 protein results in increased metabolism of the compound (PMID 20041722)
- [PTGS2 protein results in increased metabolism of the compound] which results in increased chemical synthesis of the compound metabolite (PMID 20041722)
- TBXAS1 protein results in increased metabolism of the compound (PMID 18264100)

Compound: Prostaglandin H2 (MeSH D044262)
